Left side:
- L-citrulline [L-citrulline zwitterion] (outside): CHEBI:57743; formula C6H13N3O3, charge 0; SMILES NC(=O)NCCC[C@H]([NH3+])C(=O)[O-]
- H(+) [hydron] (outside): CHEBI:15378; formula H, charge 1; SMILES [H+]
Right side:
- L-citrulline [L-citrulline zwitterion] (inside): CHEBI:57743; formula C6H13N3O3, charge 0; SMILES NC(=O)NCCC[C@H]([NH3+])C(=O)[O-]
- H(+) [hydron] (inside): CHEBI:15378; formula H, charge 1; SMILES [H+]
Status: approved, transport across a membrane, chemically balanced.

Enzymes curated in Swiss-Prot (9 proteins, 1 organisms):
- Arabidopsis thaliana (Mouse-ear cress): CAT5, Cationic amino acid transporter 5 (O64759; physiological direction left-to-right; curator inference; PMID:15377779); AAP2, Amino acid permease 2 (Q38967; physiological direction left-to-right; experimental; PMID:7608199, PMID:8281191); AAP3, Amino acid permease 3 (Q39134; physiological direction left-to-right; experimental; PMID:7608199); AAP1, Amino acid permease 1 (Q42400; physiological direction left-to-right; experimental; PMID:7608199); CAT1, Cationic amino acid transporter 1 (Q84MA5; physiological direction left-to-right; curator inference; PMID:8618839); AAP5, Amino acid permease 5 (Q8GUM3; physiological direction left-to-right; experimental; PMID:9148914); LHT1, Lysine histidine transporter 1 (Q9FKS8; physiological direction left-to-right; experimental; PMID:16816136); AAP4, Amino acid permease 4 (Q9FN04; physiological direction left-to-right; experimental; PMID:7608199); CAT6, Cationic amino acid transporter 6 (Q9LZ20; physiological direction left-to-right; curator inference; PMID:17052324)

Literature: PMID:8567681, PMID:9148914, PMID:12148530

These participants make up RHEA:87791: L-citrulline(out) + H(+)(out) = L-citrulline(in) + H(+)(in)
